alpha-D-glucose 1-phosphate(2-) (Homo sapiens): relations recorded in Recon X
The pairs below are inferred automatically from reactions and complexes. Any citations are for those, not for the pair itself.

alpha-D-glucose 1-phosphate(2-) is produced from ADP alpha-D-glucoside(2-) [PMID 10567213, 10722730, 12717453]; D-galactopyranose 1-phosphate [PMID 10993714]; D-glucopyranose 6-phosphate(2-) [PMID 4829444]; UDP-D-glucose(2-) [PMID 1315502, 2822037, 2848456, 3001038, 4403504, 7532398 and 9 more]; alpha-D-galactose 1-phosphate(2-) [PMID 12923184]; hydrogenphosphate [PMID 3346228, 4475632, 5810070, 12133002].
alpha-D-glucose 1-phosphate(2-) is used to produce D-glucopyranose 6-phosphate(2-) [PMID 4829444]; UDP-D-glucose(2-) [PMID 9119383, 12923184]; alpha-D-galactose 1-phosphate(2-) [PMID 12923184]; dTDP-alpha-D-glucose(2-).
alpha-D-glucose 1-phosphate(2-) reacts with UDP-D-galactose(2-) [PMID 12923184]; UTP(4-) [PMID 9119383]; dTTP(4-).